Organism: Bos taurus
Type: enzyme
General function: Carbohydrate transport and metabolism

Reactions:
Beta-D-Glucose 6-phosphate + NADP => Gluconolactone + NADPH

Associated metabolites:
NADP; NADPH; Glucose 6-phosphate

Protein: Glucose-6-phosphate 1-dehydrogenase (UniProt Q5EM56, BMDBP00997)